Curated chemical-gene interactions, Comparative Toxicogenomics Database (part 3 of 12)
Organism: Homo sapiens

- [the compound co-treated with Fulvestrant] results in decreased methylation of BCAR1 gene (PMID 31601247)
- [INS protein co-treated with Dexamethasone co-treated with 1-Methyl-3-isobutylxanthine co-treated with Indomethacin co-treated with the compound] results in increased expression of BCDIN3D mRNA (PMID 28628672)
- 6,7-dihydroxyflavone inhibits the reaction [the compound results in decreased expression of BCL2 protein] (PMID 33749030)
- [INS protein co-treated with Dexamethasone co-treated with 1-Methyl-3-isobutylxanthine co-treated with Indomethacin co-treated with the compound] results in increased expression of BCL2 mRNA (PMID 28628672)
- [INS protein co-treated with Dexamethasone co-treated with 1-Methyl-3-isobutylxanthine co-treated with Indomethacin co-treated with the compound] results in decreased expression of BCLAF1 mRNA (PMID 28628672)
- [INS protein co-treated with Dexamethasone co-treated with 1-Methyl-3-isobutylxanthine co-treated with Indomethacin co-treated with the compound] results in decreased expression of BDKRB1 mRNA (PMID 28628672)
- [the compound co-treated with Fulvestrant] results in decreased methylation of BDNF gene (PMID 31601247)
- [INS protein co-treated with Dexamethasone co-treated with 1-Methyl-3-isobutylxanthine co-treated with Indomethacin co-treated with the compound] results in increased expression of BEST1 mRNA (PMID 28628672)
- [INS protein co-treated with Dexamethasone co-treated with 1-Methyl-3-isobutylxanthine co-treated with Indomethacin co-treated with the compound] results in decreased expression of BEX1 mRNA (PMID 28628672)
- [INS protein co-treated with Dexamethasone co-treated with 1-Methyl-3-isobutylxanthine co-treated with Indomethacin co-treated with the compound] results in increased expression of BHLHE40 mRNA (PMID 28628672)
- [INS protein co-treated with Dexamethasone co-treated with 1-Methyl-3-isobutylxanthine co-treated with Indomethacin co-treated with the compound] results in decreased expression of BHMT2 mRNA (PMID 28628672)
- [INS protein co-treated with Dexamethasone co-treated with 1-Methyl-3-isobutylxanthine co-treated with Indomethacin co-treated with the compound] results in decreased expression of BIRC5 mRNA (PMID 28628672)
- [INS protein co-treated with Dexamethasone co-treated with 1-Methyl-3-isobutylxanthine co-treated with Indomethacin co-treated with the compound] results in decreased expression of BIVM mRNA (PMID 28628672)
- the compound inhibits the reaction [ESR1 protein binds to BLOC1S1 protein] (PMID 29389661)
- [INS protein co-treated with Dexamethasone co-treated with 1-Methyl-3-isobutylxanthine co-treated with Indomethacin co-treated with the compound] results in decreased expression of BMI1 mRNA (PMID 28628672)
- [the compound co-treated with Fulvestrant] results in decreased methylation of BMP3 gene (PMID 31601247)
- [INS protein co-treated with Dexamethasone co-treated with 1-Methyl-3-isobutylxanthine co-treated with Indomethacin co-treated with the compound] results in decreased expression of BMP6 mRNA (PMID 28628672)
- [INS protein co-treated with Dexamethasone co-treated with 1-Methyl-3-isobutylxanthine co-treated with Indomethacin co-treated with the compound] results in decreased expression of BMS1 mRNA (PMID 28628672)
- [INS protein co-treated with Dexamethasone co-treated with 1-Methyl-3-isobutylxanthine co-treated with Indomethacin co-treated with the compound] results in decreased expression of BNC2 mRNA (PMID 28628672)
- [INS protein co-treated with Dexamethasone co-treated with 1-Methyl-3-isobutylxanthine co-treated with Indomethacin co-treated with the compound] results in decreased expression of BOD1L1 mRNA (PMID 28628672)
- [the compound co-treated with Fulvestrant] results in decreased methylation of BOLL gene (PMID 31601247)
- [INS protein co-treated with Dexamethasone co-treated with 1-Methyl-3-isobutylxanthine co-treated with Indomethacin co-treated with the compound] results in increased expression of BORCS5 mRNA (PMID 28628672)
- [INS protein co-treated with Dexamethasone co-treated with 1-Methyl-3-isobutylxanthine co-treated with Indomethacin co-treated with the compound] results in increased expression of BPNT2 mRNA (PMID 28628672)
- [the compound co-treated with Fulvestrant] results in increased methylation of BRCA1 gene (PMID 31601247)
- [INS protein co-treated with Dexamethasone co-treated with 1-Methyl-3-isobutylxanthine co-treated with Indomethacin co-treated with the compound] results in decreased expression of BRD3 mRNA (PMID 28628672)
- [the compound co-treated with Fulvestrant] results in decreased methylation of BRDT gene (PMID 31601247)
- [INS protein co-treated with Dexamethasone co-treated with 1-Methyl-3-isobutylxanthine co-treated with Indomethacin co-treated with the compound] results in increased expression of BROX mRNA (PMID 28628672)
- [INS protein co-treated with Dexamethasone co-treated with 1-Methyl-3-isobutylxanthine co-treated with Indomethacin co-treated with the compound] results in decreased expression of BTAF1 mRNA (PMID 28628672)
- [INS protein co-treated with Dexamethasone co-treated with 1-Methyl-3-isobutylxanthine co-treated with Indomethacin co-treated with the compound] results in decreased expression of BTBD6 mRNA (PMID 28628672)
- [INS protein co-treated with Dexamethasone co-treated with 1-Methyl-3-isobutylxanthine co-treated with Indomethacin co-treated with the compound] results in decreased expression of BTBD7 mRNA (PMID 28628672)
- [INS protein co-treated with Dexamethasone co-treated with 1-Methyl-3-isobutylxanthine co-treated with Indomethacin co-treated with the compound] results in increased expression of BTD mRNA (PMID 28628672)
- [INS protein co-treated with Dexamethasone co-treated with 1-Methyl-3-isobutylxanthine co-treated with Indomethacin co-treated with the compound] results in increased expression of BTN3A1 mRNA (PMID 28628672)
- [INS protein co-treated with Dexamethasone co-treated with 1-Methyl-3-isobutylxanthine co-treated with Indomethacin co-treated with the compound] results in decreased expression of BTNL2 mRNA (PMID 28628672)
- [INS protein co-treated with Dexamethasone co-treated with 1-Methyl-3-isobutylxanthine co-treated with Indomethacin co-treated with the compound] results in decreased expression of BTRC mRNA (PMID 28628672)
- [INS protein co-treated with Dexamethasone co-treated with 1-Methyl-3-isobutylxanthine co-treated with Indomethacin co-treated with the compound] results in decreased expression of C15ORF39 mRNA (PMID 28628672)
- [INS protein co-treated with Dexamethasone co-treated with 1-Methyl-3-isobutylxanthine co-treated with Indomethacin co-treated with the compound] results in decreased expression of C19ORF18 mRNA (PMID 28628672)
- [the compound co-treated with Fulvestrant] affects the methylation of C1QTNF7 gene (PMID 31601247)
- [INS protein co-treated with Dexamethasone co-treated with 1-Methyl-3-isobutylxanthine co-treated with Indomethacin co-treated with the compound] results in increased expression of C2ORF76 mRNA (PMID 28628672)
- [INS protein co-treated with Dexamethasone co-treated with 1-Methyl-3-isobutylxanthine co-treated with Indomethacin co-treated with the compound] results in increased expression of C3ORF38 mRNA (PMID 28628672)
- [the compound co-treated with Fulvestrant] results in decreased methylation of C6 gene (PMID 31601247)
- [the compound co-treated with Fulvestrant] results in increased methylation of C8ORF34 gene (PMID 31601247)
- [INS protein co-treated with Dexamethasone co-treated with 1-Methyl-3-isobutylxanthine co-treated with Indomethacin co-treated with the compound] results in decreased expression of C8ORF44 mRNA (PMID 28628672)
- [INS protein co-treated with Dexamethasone co-treated with 1-Methyl-3-isobutylxanthine co-treated with Indomethacin co-treated with the compound] results in decreased expression of C9ORF50 mRNA (PMID 28628672)
- [INS protein co-treated with Dexamethasone co-treated with 1-Methyl-3-isobutylxanthine co-treated with Indomethacin co-treated with the compound] results in decreased expression of CA2 mRNA (PMID 28628672)
- [the compound co-treated with Fulvestrant] results in increased methylation of CAB39 gene (PMID 31601247)
- [the compound co-treated with Fulvestrant] results in decreased methylation of CABLES2 gene (PMID 31601247)
- [the compound co-treated with Fulvestrant] results in decreased methylation of CACNA2D3 gene (PMID 31601247)
- [the compound co-treated with Fulvestrant] results in decreased methylation of CAMTA1 gene (PMID 31601247)
- [the compound co-treated with Fulvestrant] results in increased methylation of CAPN11 gene (PMID 31601247)
- [INS protein co-treated with Dexamethasone co-treated with 1-Methyl-3-isobutylxanthine co-treated with Indomethacin co-treated with the compound] results in decreased expression of CAPN3 mRNA (PMID 28628672)
- [the compound co-treated with Fulvestrant] results in decreased methylation of CAPZB gene (PMID 31601247)
- [INS protein co-treated with Dexamethasone co-treated with 1-Methyl-3-isobutylxanthine co-treated with Indomethacin co-treated with the compound] results in decreased expression of CARD6 mRNA (PMID 28628672)
- [the compound co-treated with Fulvestrant] results in decreased methylation of CASC15 gene (PMID 31601247)
- [INS protein co-treated with Dexamethasone co-treated with 1-Methyl-3-isobutylxanthine co-treated with Indomethacin co-treated with the compound] results in increased expression of CASC15 mRNA (PMID 28628672)
- 6,7-dihydroxyflavone inhibits the reaction [the compound results in increased cleavage of CASP3 protein] (PMID 33749030)
- MitoTEMPO inhibits the reaction [the compound results in increased activity of CASP3 protein] (PMID 39793866)
- [the compound co-treated with cylindrospermopsin] results in decreased expression of CAT mRNA (PMID 32244372)
- [INS protein co-treated with Dexamethasone co-treated with 1-Methyl-3-isobutylxanthine co-treated with Indomethacin co-treated with the compound] results in decreased expression of CAT mRNA (PMID 28628672)
- [the compound co-treated with Fulvestrant] results in increased methylation of CATSPERB gene (PMID 31601247)
- [the compound co-treated with Fulvestrant] results in decreased methylation of CBR4 gene (PMID 31601247)
- [the compound co-treated with Fulvestrant] results in decreased methylation of CBX1 gene (PMID 31601247)
- [INS protein co-treated with Dexamethasone co-treated with 1-Methyl-3-isobutylxanthine co-treated with Indomethacin co-treated with the compound] results in decreased expression of CBX1 mRNA (PMID 28628672)
- [INS protein co-treated with Dexamethasone co-treated with 1-Methyl-3-isobutylxanthine co-treated with Indomethacin co-treated with the compound] results in increased expression of CCDC107 mRNA (PMID 28628672)
- [the compound co-treated with Fulvestrant] results in decreased methylation of CCDC126 gene (PMID 31601247)
- [INS protein co-treated with Dexamethasone co-treated with 1-Methyl-3-isobutylxanthine co-treated with Indomethacin co-treated with the compound] results in decreased expression of CCDC136 mRNA (PMID 28628672)
- [INS protein co-treated with Dexamethasone co-treated with 1-Methyl-3-isobutylxanthine co-treated with Indomethacin co-treated with the compound] results in decreased expression of CCDC137 mRNA (PMID 28628672)
- [the compound co-treated with Fulvestrant] results in decreased methylation of CCDC140 gene (PMID 31601247)
- [INS protein co-treated with Dexamethasone co-treated with 1-Methyl-3-isobutylxanthine co-treated with Indomethacin co-treated with the compound] results in decreased expression of CCDC146 mRNA (PMID 28628672)
- [INS protein co-treated with Dexamethasone co-treated with 1-Methyl-3-isobutylxanthine co-treated with Indomethacin co-treated with the compound] results in increased expression of CCDC177 mRNA (PMID 28628672)
- [the compound co-treated with Fulvestrant] results in decreased methylation of CCDC3 gene (PMID 31601247)
- [the compound co-treated with Fulvestrant] results in increased methylation of CCDC30 gene (PMID 31601247)
- [INS protein co-treated with Dexamethasone co-treated with 1-Methyl-3-isobutylxanthine co-treated with Indomethacin co-treated with the compound] results in decreased expression of CCDC47 mRNA (PMID 28628672)
- [INS protein co-treated with Dexamethasone co-treated with 1-Methyl-3-isobutylxanthine co-treated with Indomethacin co-treated with the compound] results in decreased expression of CCDC61 mRNA (PMID 28628672)
- [INS protein co-treated with Dexamethasone co-treated with 1-Methyl-3-isobutylxanthine co-treated with Indomethacin co-treated with the compound] results in increased expression of CCDC71L mRNA (PMID 28628672)
- [INS protein co-treated with Dexamethasone co-treated with 1-Methyl-3-isobutylxanthine co-treated with Indomethacin co-treated with the compound] results in decreased expression of CCDC88C mRNA (PMID 28628672)
- [INS protein co-treated with Dexamethasone co-treated with 1-Methyl-3-isobutylxanthine co-treated with Indomethacin co-treated with the compound] results in decreased expression of CCL13 mRNA (PMID 28628672)
- [INS protein co-treated with Dexamethasone co-treated with 1-Methyl-3-isobutylxanthine co-treated with Indomethacin co-treated with the compound] results in decreased expression of CCL2 mRNA (PMID 28628672)
- Fulvestrant inhibits the reaction [the compound results in increased expression of CCN5 mRNA] (PMID 29389661)
- 1,3-bis(4-hydroxyphenyl)-4-methyl-5-(4-(2-piperidinylethoxy)phenol)-1H-pyrazole inhibits the reaction [the compound results in increased expression of CCND1 protein] (PMID 30684532)
- Fulvestrant inhibits the reaction [the compound results in increased expression of CCND1 protein] (PMID 28808208, 30684532)
- Fulvestrant inhibits the reaction [the compound results in increased expression of CCNE1 protein] (PMID 28808208)
- [INS protein co-treated with Dexamethasone co-treated with 1-Methyl-3-isobutylxanthine co-treated with Indomethacin co-treated with the compound] results in decreased expression of CCNI mRNA (PMID 28628672)
- [INS protein co-treated with Dexamethasone co-treated with 1-Methyl-3-isobutylxanthine co-treated with Indomethacin co-treated with the compound] results in increased expression of CCNJ mRNA (PMID 28628672)
- [INS protein co-treated with Dexamethasone co-treated with 1-Methyl-3-isobutylxanthine co-treated with Indomethacin co-treated with the compound] results in decreased expression of CCNL2 mRNA (PMID 28628672)
- [the compound co-treated with Fulvestrant] results in decreased methylation of CCSAP gene (PMID 31601247)
- PPARG protein affects the reaction [the compound results in increased expression of CD36 mRNA] (PMID 31778932)
- [INS protein co-treated with Dexamethasone co-treated with 1-Methyl-3-isobutylxanthine co-treated with Indomethacin co-treated with the compound] results in increased expression of CD55 mRNA (PMID 28628672)
- [INS protein co-treated with Dexamethasone co-treated with 1-Methyl-3-isobutylxanthine co-treated with Indomethacin co-treated with the compound] results in decreased expression of CD59 mRNA (PMID 28628672)
- [the compound co-treated with Fulvestrant] results in decreased methylation of CD69 gene (PMID 31601247)
- [the compound co-treated with Fulvestrant] results in increased methylation of CD8A gene (PMID 31601247)
- [INS protein co-treated with Dexamethasone co-treated with 1-Methyl-3-isobutylxanthine co-treated with Indomethacin co-treated with the compound] results in decreased expression of CDC34 mRNA (PMID 28628672)
- [INS protein co-treated with Dexamethasone co-treated with 1-Methyl-3-isobutylxanthine co-treated with Indomethacin co-treated with the compound] results in decreased expression of CDC40 mRNA (PMID 28628672)
- [INS protein co-treated with Dexamethasone co-treated with 1-Methyl-3-isobutylxanthine co-treated with Indomethacin co-treated with the compound] results in decreased expression of CDC42EP2 mRNA (PMID 28628672)
- Fulvestrant inhibits the reaction [the compound results in increased expression of CDH1 protein] (PMID 28808208)
- Fulvestrant inhibits the reaction [the compound results in increased expression of CDH2 protein] (PMID 28808208)
- [INS protein co-treated with Dexamethasone co-treated with 1-Methyl-3-isobutylxanthine co-treated with Indomethacin co-treated with the compound] results in decreased expression of CDK14 mRNA (PMID 28628672)
- [INS protein co-treated with Dexamethasone co-treated with 1-Methyl-3-isobutylxanthine co-treated with Indomethacin co-treated with the compound] results in increased expression of CDK4 mRNA (PMID 28628672)
- [the compound co-treated with Fulvestrant] results in decreased methylation of CDK8 gene (PMID 31601247)
- [INS protein co-treated with Dexamethasone co-treated with 1-Methyl-3-isobutylxanthine co-treated with Indomethacin co-treated with the compound] results in decreased expression of CDK9 mRNA (PMID 28628672)
- [INS protein co-treated with Dexamethasone co-treated with 1-Methyl-3-isobutylxanthine co-treated with Indomethacin co-treated with the compound] results in increased expression of CDKL3 mRNA (PMID 28628672)
- [INS protein co-treated with Dexamethasone co-treated with 1-Methyl-3-isobutylxanthine co-treated with Indomethacin co-treated with the compound] results in increased expression of CDKN1B mRNA (PMID 28628672)
- [INS protein co-treated with Dexamethasone co-treated with 1-Methyl-3-isobutylxanthine co-treated with Indomethacin co-treated with the compound] results in increased expression of CDV3 mRNA (PMID 28628672)
- [bisphenol A co-treated with bisphenol F co-treated with the compound] results in increased expression of CEBPA mRNA (PMID 35736896)
- [bisphenol A co-treated with bisphenol F co-treated with the compound] results in increased expression of CEBPA protein (PMID 35736896)
- [the compound co-treated with Dexamethasone co-treated with 1-Methyl-3-isobutylxanthine co-treated with INS protein] results in decreased expression of CEBPA protein (PMID 33865937)
- [the compound co-treated with Dexamethasone co-treated with 1-Methyl-3-isobutylxanthine co-treated with INS protein] results in increased expression of CEBPA mRNA (PMID 33865937)
- [the compound co-treated with Fulvestrant] results in decreased methylation of CELF4 gene (PMID 31601247)
- [INS protein co-treated with Dexamethasone co-treated with 1-Methyl-3-isobutylxanthine co-treated with Indomethacin co-treated with the compound] results in decreased expression of CENATAC mRNA (PMID 28628672)
- [INS protein co-treated with Dexamethasone co-treated with 1-Methyl-3-isobutylxanthine co-treated with Indomethacin co-treated with the compound] results in increased expression of CENPA mRNA (PMID 28628672)
- [INS protein co-treated with Dexamethasone co-treated with 1-Methyl-3-isobutylxanthine co-treated with Indomethacin co-treated with the compound] results in decreased expression of CENPF mRNA (PMID 28628672)
- [INS protein co-treated with Dexamethasone co-treated with 1-Methyl-3-isobutylxanthine co-treated with Indomethacin co-treated with the compound] results in decreased expression of CENPO mRNA (PMID 28628672)
- [INS protein co-treated with Dexamethasone co-treated with 1-Methyl-3-isobutylxanthine co-treated with Indomethacin co-treated with the compound] results in decreased expression of CENPT mRNA (PMID 28628672)
- [INS protein co-treated with Dexamethasone co-treated with 1-Methyl-3-isobutylxanthine co-treated with Indomethacin co-treated with the compound] results in increased expression of CENPU mRNA (PMID 28628672)
- [INS protein co-treated with Dexamethasone co-treated with 1-Methyl-3-isobutylxanthine co-treated with Indomethacin co-treated with the compound] results in increased expression of CENPW mRNA (PMID 28628672)
- [INS protein co-treated with Dexamethasone co-treated with 1-Methyl-3-isobutylxanthine co-treated with Indomethacin co-treated with the compound] results in decreased expression of CENPX mRNA (PMID 28628672)
- [INS protein co-treated with Dexamethasone co-treated with 1-Methyl-3-isobutylxanthine co-treated with Indomethacin co-treated with the compound] results in increased expression of CEP112 mRNA (PMID 28628672)
- [INS protein co-treated with Dexamethasone co-treated with 1-Methyl-3-isobutylxanthine co-treated with Indomethacin co-treated with the compound] results in increased expression of CEP19 mRNA (PMID 28628672)
- [the compound co-treated with Fulvestrant] results in decreased methylation of CEP20 gene (PMID 31601247)
- [INS protein co-treated with Dexamethasone co-treated with 1-Methyl-3-isobutylxanthine co-treated with Indomethacin co-treated with the compound] results in decreased expression of CEP250 mRNA (PMID 28628672)
- [INS protein co-treated with Dexamethasone co-treated with 1-Methyl-3-isobutylxanthine co-treated with Indomethacin co-treated with the compound] results in decreased expression of CEP290 mRNA (PMID 28628672)
- [the compound co-treated with Fulvestrant] results in decreased methylation of CEP57 gene (PMID 31601247)
- [INS protein co-treated with Dexamethasone co-treated with 1-Methyl-3-isobutylxanthine co-treated with Indomethacin co-treated with the compound] results in increased expression of CETN2 mRNA (PMID 28628672)
- [INS protein co-treated with Dexamethasone co-treated with 1-Methyl-3-isobutylxanthine co-treated with Indomethacin co-treated with the compound] results in increased expression of CETN3 mRNA (PMID 28628672)
- [the compound co-treated with Fulvestrant] results in increased methylation of CFAP298 gene (PMID 31601247)
- [INS protein co-treated with Dexamethasone co-treated with 1-Methyl-3-isobutylxanthine co-treated with Indomethacin co-treated with the compound] results in decreased expression of CFL2 mRNA (PMID 28628672)
- [INS protein co-treated with Dexamethasone co-treated with 1-Methyl-3-isobutylxanthine co-treated with Indomethacin co-treated with the compound] results in decreased expression of CFLAR mRNA (PMID 28628672)
- [INS protein co-treated with Dexamethasone co-treated with 1-Methyl-3-isobutylxanthine co-treated with Indomethacin co-treated with the compound] results in decreased expression of CH25H mRNA (PMID 28628672)
- [INS protein co-treated with Dexamethasone co-treated with 1-Methyl-3-isobutylxanthine co-treated with Indomethacin co-treated with the compound] results in decreased expression of CHAF1B mRNA (PMID 28628672)
- [INS protein co-treated with Dexamethasone co-treated with 1-Methyl-3-isobutylxanthine co-treated with Indomethacin co-treated with the compound] results in decreased expression of CHD1 mRNA (PMID 28628672)
- [INS protein co-treated with Dexamethasone co-treated with 1-Methyl-3-isobutylxanthine co-treated with Indomethacin co-treated with the compound] results in decreased expression of CHD4 mRNA (PMID 28628672)
- the compound inhibits the reaction [ESR1 protein binds to CHD9 protein] (PMID 29389661)
- [INS protein co-treated with Dexamethasone co-treated with 1-Methyl-3-isobutylxanthine co-treated with Indomethacin co-treated with the compound] results in decreased expression of CHD9 mRNA (PMID 28628672)
- [INS protein co-treated with Dexamethasone co-treated with 1-Methyl-3-isobutylxanthine co-treated with Indomethacin co-treated with the compound] results in increased expression of CHIC2 mRNA (PMID 28628672)
- [INS protein co-treated with Dexamethasone co-treated with 1-Methyl-3-isobutylxanthine co-treated with Indomethacin co-treated with the compound] results in increased expression of CHMP4A mRNA (PMID 28628672)
- [the compound co-treated with Fulvestrant] results in decreased methylation of CHODL gene (PMID 31601247)
- [the compound co-treated with Fulvestrant] results in increased methylation of CHRNB4 gene (PMID 31601247)
- [the compound co-treated with Fulvestrant] results in increased methylation of CIMIP2C gene (PMID 31601247)
- [INS protein co-treated with Dexamethasone co-treated with 1-Methyl-3-isobutylxanthine co-treated with Indomethacin co-treated with the compound] results in increased expression of CINP mRNA (PMID 28628672)
- [INS protein co-treated with Dexamethasone co-treated with 1-Methyl-3-isobutylxanthine co-treated with Indomethacin co-treated with the compound] results in decreased expression of CKAP4 mRNA (PMID 28628672)
- [INS protein co-treated with Dexamethasone co-treated with 1-Methyl-3-isobutylxanthine co-treated with Indomethacin co-treated with the compound] results in increased expression of CLDND2 mRNA (PMID 28628672)
- [INS protein co-treated with Dexamethasone co-treated with 1-Methyl-3-isobutylxanthine co-treated with Indomethacin co-treated with the compound] results in decreased expression of CLEC4A mRNA (PMID 28628672)
- [INS protein co-treated with Dexamethasone co-treated with 1-Methyl-3-isobutylxanthine co-treated with Indomethacin co-treated with the compound] results in increased expression of CLIP2 mRNA (PMID 28628672)
- [INS protein co-treated with Dexamethasone co-treated with 1-Methyl-3-isobutylxanthine co-treated with Indomethacin co-treated with the compound] results in decreased expression of CLK1 mRNA (PMID 28628672)
- [INS protein co-treated with Dexamethasone co-treated with 1-Methyl-3-isobutylxanthine co-treated with Indomethacin co-treated with the compound] results in decreased expression of CLMN mRNA (PMID 28628672)
- [INS protein co-treated with Dexamethasone co-treated with 1-Methyl-3-isobutylxanthine co-treated with Indomethacin co-treated with the compound] results in decreased expression of CNDP2 mRNA (PMID 28628672)
- [the compound co-treated with Fulvestrant] results in increased methylation of CNN1 gene (PMID 31601247)
- [INS protein co-treated with Dexamethasone co-treated with 1-Methyl-3-isobutylxanthine co-treated with Indomethacin co-treated with the compound] results in increased expression of CNN3 mRNA (PMID 28628672)
- [the compound co-treated with Fulvestrant] results in increased methylation of CNNM1 gene (PMID 31601247)
- the compound inhibits the reaction [ESR1 protein binds to CNOT1 protein] (PMID 29389661)
- [INS protein co-treated with Dexamethasone co-treated with 1-Methyl-3-isobutylxanthine co-treated with Indomethacin co-treated with the compound] results in decreased expression of CNOT11 mRNA (PMID 28628672)
- [the compound co-treated with Fulvestrant] results in decreased methylation of CNOT2 gene (PMID 31601247)
- [the compound co-treated with Fulvestrant] results in increased methylation of COL11A2 gene (PMID 31601247)
- [INS protein co-treated with Dexamethasone co-treated with 1-Methyl-3-isobutylxanthine co-treated with Indomethacin co-treated with the compound] results in decreased expression of COL12A1 mRNA (PMID 28628672)
- [INS protein co-treated with Dexamethasone co-treated with 1-Methyl-3-isobutylxanthine co-treated with Indomethacin co-treated with the compound] results in increased expression of COL21A1 mRNA (PMID 28628672)
- [the compound co-treated with Fulvestrant] results in decreased methylation of COL22A1 gene (PMID 31601247)
- [the compound co-treated with Fulvestrant] results in decreased methylation of COL6A1 gene (PMID 31601247)
- [INS protein co-treated with Dexamethasone co-treated with 1-Methyl-3-isobutylxanthine co-treated with Indomethacin co-treated with the compound] results in decreased expression of COL6A1 mRNA (PMID 28628672)
- [the compound co-treated with Fulvestrant] results in increased methylation of COL6A5 gene (PMID 31601247)
- [INS protein co-treated with Dexamethasone co-treated with 1-Methyl-3-isobutylxanthine co-treated with Indomethacin co-treated with the compound] results in increased expression of COLEC11 mRNA (PMID 28628672)
- [the compound co-treated with Fulvestrant] results in increased methylation of COLGALT2 gene (PMID 31601247)
- [the compound co-treated with Fulvestrant] results in increased methylation of COMMD1 gene (PMID 31601247)
- [INS protein co-treated with Dexamethasone co-treated with 1-Methyl-3-isobutylxanthine co-treated with Indomethacin co-treated with the compound] results in increased expression of COMMD6 mRNA (PMID 28628672)
- [the compound co-treated with Fulvestrant] results in increased methylation of COPB2 gene (PMID 31601247)

Compound: bisphenol S (MeSH C543008)
